Microvesicles (part 2 of 2)
Organism: Homo sapiens
Source: Vesiclepedia, vesicle

Members (5878):
- MCM2, MCM3, MCM3AP, MCM4, MCM5, MCM6, MCM7, MCTS1, MDC1, MDH1, MDH2, MDK, ME1, ME2, MEAK7, MECOM, MED12L, MED13, MED14, MEF2A, MEF2C, MEF2D, MEGF8, MEGF9, MELTF, MEMO1, MEP1A, MEPE, MESD, MET, METAP1, METAP2, METTL25B, METTL6, MFGE8, MFN1, MFN2, MFSD10, MFSD2B, MGA, MGAM, MGAT1, MGAT4A, MGAT5, MGAT5B, MGLL, MGP, MGST1, MGST3, MIA3
- MICA, MICAL1, MICAL3, MICALL1, MICB, MICOS13, MICU2, MID1, MIDN, MIF, MINDY1, MINK1, MINPP1, MISP, MITD1, MKI67, MKRN3, MLANA, MLEC, MLPH, MMAB, MME, MMGT1, MMP1, MMP12, MMP14, MMP2, MMP7, MMP9, MMRN1, MMRN2, MMS19, MMUT, MNDA, MNS1, MOB1A, MOB1B, MOB4, MOCOS, MOGS, MON2, MORC4, MOS, MOSPD2, MOV10, MOXD1, MPC2, MPDU1, MPHOSPH6, MPHOSPH8
- MPI, MPIG6B, MPO, MPP1, MPP7, MPRIP, MPST, MPZL1, MPZL2, MRC1, MRC2, MRE11, MREG, MRGPRF, MRI1, MRM3, MROH1, MRPL1, MRPL11, MRPL12, MRPL14, MRPL15, MRPL17, MRPL19, MRPL2, MRPL20, MRPL21, MRPL38, MRPL4, MRPL40, MRPL41, MRPL43, MRPL44, MRPL49, MRPL50, MRPL58, MRPS11, MRPS16, MRPS22, MRPS26, MRPS27, MRPS28, MRPS31, MRPS33, MRPS34, MRPS35, MRPS9, MRRF, MRTFB, MRTO4
- MS4A1, MSH6, MSLN, MSN, MST1, MST1R, MT-ATP6, MT-ATP8, MT-CO2, MT-ND2, MT1G, MTA3, MTAP, MTBP, MTCH2, MTDH, MTERF1, MTG1, MTHFD1, MTHFD1L, MTHFD2, MTHFR, MTIF2, MTIF3, MTM1, MTMR1, MTMR10, MTMR11, MTMR14, MTMR8, MTOR, MTPN, MTREX, MTTP, MTX1, MTX2, MUC1, MUC13, MUC16, MUC17, MUC2, MUC4, MUC5AC, MUC5B, MUC6, MUCL3, MVB12A, MVB12B, MVD, MVP
- MX1, MX2, MXRA5, MXRA7, MXRA8, MYADM, MYBBP1A, MYBPC3, MYC, MYCBP, MYCBP2, MYCT1, MYDGF, MYG1, MYH1, MYH10, MYH11, MYH14, MYH15, MYH2, MYH3, MYH4, MYH6, MYH7, MYH7B, MYH8, MYH9, MYL1, MYL12A, MYL12B, MYL6, MYL6B, MYL9, MYLK, MYLK2, MYO10, MYO15A, MYO18A, MYO18B, MYO1A, MYO1B, MYO1C, MYO1D, MYO1E, MYO1F, MYO1G, MYO5A, MYO5B, MYO5C, MYO6
- MYO7A, MYO7B, MYO9A, MYO9B, MYOC, MYOF, MYPN, MYPOP, MZB1, MZT2A, NAA10, NAA15, NAA16, NAA20, NAA25, NAAA, NACA, NADSYN1, NAE1, NAGA, NAGK, NAGLU, NAIP, NAMPT, NANS, NAP1L1, NAP1L4, NAPA, NAPB, NAPG, NAPRT, NAPSA, NARS1, NAT1, NAT10, NAT2, NAV3, NAXD, NAXE, NBAS, NBEAL2, NCALD, NCAM1, NCAPD2, NCAPG, NCBP1, NCCRP1, NCDN, NCEH1, NCF2
- NCF4, NCK2, NCKAP1, NCKAP1L, NCKIPSD, NCL, NCLN, NCOA4, NCOR1, NCS1, NCSTN, NDC80, NDE1, NDEL1, NDNF, NDRG1, NDRG2, NDRG3, NDRG4, NDUFA10, NDUFA12, NDUFA2, NDUFA4, NDUFA5, NDUFA6, NDUFA7, NDUFA9, NDUFB1, NDUFB10, NDUFB11, NDUFB4, NDUFB9, NDUFS1, NDUFS2, NDUFS3, NDUFS5, NDUFS6, NDUFS7, NDUFS8, NDUFV1, NDUFV2, NDUFV3, NEB, NEBL, NECAP2, NECTIN2, NECTIN4, NEDD4, NEDD4L, NEFH
- NEFM, NEGR1, NEK1, NEK7, NEK9, NELFB, NELL1, NENF, NEO1, NES, NEU1, NEUROD1, NF1, NF2, NFAM1, NFE2L3, NFKB1, NFKB2, NFKBIE, NFXL1, NGFR, NGRN, NHERF1, NHERF2, NHLRC2, NHS, NHSL3, NIBAN1, NIBAN2, NID1, NID2, NIF3L1, NIM1K, NIPSNAP1, NIPSNAP2, NIPSNAP3A, NIT2, NKD1, NKTR, NLGN3, NLRC4, NLRP2, NLRP4, NLRP7, NLRX1, NMD3, NME1, NME2, NME3, NMT1
- NMT2, NNMT, NNT, NOA1, NOC2L, NOL8, NOLC1, NOMO1, NOMO2, NOMO3, NONO, NOP14, NOP2, NOP56, NOP58, NOS3, NOSTRIN, NOTCH1, NOTCH2, NOTUM, NOX1, NPC1, NPC2, NPEPPS, NPHP1, NPHS2, NPLOC4, NPM1, NPM3, NPR1, NPR3, NPTN, NQO1, NQO2, NRAS, NRBP1, NRBP2, NRDC, NRF1, NRK, NRP1, NRP2, NRXN2, NSA2, NSD1, NSD2, NSF, NSFL1C, NSUN2, NT5C
- NT5C2, NT5C3A, NT5DC1, NT5DC4, NT5E, NTM, NTMT1, NTPCR, NUB1, NUBP2, NUBPL, NUCB1, NUCB2, NUDC, NUDCD1, NUDCD2, NUDCD3, NUDT10, NUDT21, NUDT5, NUMA1, NUMB, NUP155, NUP160, NUP188, NUP205, NUP210, NUP210L, NUP214, NUP88, NUP98, NUTF2, NWD1, NXF1, NXN, NYNRIN, OAF, OAS2, OAS3, OAT, OCA2, OCIAD1, OCLN, ODF2, OFD1, OGA, OGDH, OGFR, OGN, OGT
- OLA1, OLFM4, OLFML3, OMD, ONECUT3, OPA1, OPLAH, OPTN, ORAI1, ORC5, ORM1, ORM2, OS9, OSBP, OSBP2, OSBPL11, OSBPL3, OSBPL5, OSBPL8, OSBPL9, OSCAR, OSGEP, OSTC, OSTF1, OTC, OTOA, OTOF, OTUB1, OTUD6B, OVGP1, OXCT1, OXR1, OXSR1, P2RX1, P2RX4, P2RY1, P2RY11, P3H1, P4HA1, P4HA2, P4HB, P4HTM, PA2G4, PABPC1, PABPC1L, PABPC3, PABPC4, PABPC5, PACS1, PACS2
- PACSIN2, PACSIN3, PADI2, PAFAH1B1, PAFAH1B2, PAFAH1B3, PAG1, PAGE5, PAH, PAICS, PAK1, PAK2, PAK3, PAK4, PAK6, PALD1, PALLD, PALS1, PALS2, PAM, PANK4, PANX1, PAPPA2, PAPSS1, PARD3B, PARD6B, PARK7, PARN, PARP1, PARP14, PARP4, PARP6, PARP9, PARVA, PARVB, PARVG, PATJ, PATZ1, PAWR, PBDC1, PBLD, PBX2, PBXIP1, PC, PCBD1, PCBD2, PCBP1, PCBP2, PCBP3, PCCB
- PCDH12, PCDHA11, PCDHA9, PCDHGB1, PCF11, PCIF1, PCK1, PCK2, PCLO, PCM1, PCMT1, PCMTD2, PCNA, PCNP, PCNT, PCNX3, PCOLCE, PCSK5, PCSK9, PCYOX1, PCYOX1L, PCYT2, PDAP1, PDCD10, PDCD11, PDCD5, PDCD6, PDCD6IP, PDE11A, PDE12, PDE6C, PDE8B, PDE9A, PDGFRA, PDGFRB, PDHA1, PDHB, PDHX, PDIA3, PDIA4, PDIA5, PDIA6, PDK3, PDLIM1, PDLIM4, PDLIM5, PDLIM7, PDP1, PDPR, PDS5A
- PDS5B, PDXK, PDYN, PDZK1, PDZK1IP1, PDZRN4, PEA15, PEBP1, PEBP4, PECAM1, PEDS1, PEF1, PEG3, PELO, PEPD, PER3, PES1, PEX1, PF4, PFAS, PFDN2, PFDN4, PFDN5, PFDN6, PFKFB2, PFKFB3, PFKL, PFKM, PFKP, PFN1, PFN2, PGA3, PGAM1, PGAM2, PGAM4, PGAM5, PGAP6, PGD, PGK1, PGK2, PGLS, PGLYRP1, PGLYRP2, PGM1, PGM2, PGM3, PGP, PGRMC1, PGRMC2, PHACTR2
- PHACTR3, PHACTR4, PHB1, PHB2, PHF10, PHF20, PHF23, PHF7, PHGDH, PHKB, PHLDA2, PHLDA3, PHLDB1, PHLDB2, PHOSPHO1, PHPT1, PI15, PI4K2A, PI4KA, PIBF1, PICALM, PIEZO1, PIGH, PIGK, PIGR, PIGS, PIGT, PIGU, PIK3AP1, PIK3C2A, PIK3C3, PIK3CB, PIK3CD, PIK3CG, PIK3R1, PIK3R4, PIK3R5, PIM1, PIN1, PINX1, PIP, PIP4K2A, PIP4K2B, PIP4K2C, PIP4P1, PIP5K1A, PIP5K1B, PIP5K1C, PITPNA, PITPNB
- PITPNM2, PITRM1, PIWIL1, PIWIL4, PKD1L1, PKD1L2, PKDREJ, PKHD1L1, PKLR, PKM, PKN1, PKN2, PKN3, PKP1, PKP2, PKP3, PKP4, PLA2G15, PLA2G2A, PLA2G4A, PLA2G4D, PLAA, PLAT, PLAU, PLAUR, PLBD1, PLBD2, PLCB1, PLCB2, PLCB3, PLCB4, PLCD1, PLCD3, PLCE1, PLCG1, PLCG2, PLCH1, PLCH2, PLCL1, PLD1, PLD2, PLD3, PLEC, PLEK, PLEKHA2, PLEKHA3, PLEKHB2, PLEKHG3, PLEKHG4B, PLEKHH1
- PLEKHN1, PLEKHO1, PLEKHO2, PLG, PLIN2, PLIN3, PLK1, PLK2, PLK4, PLLP, PLOD1, PLOD2, PLOD3, PLP2, PLPBP, PLPP1, PLPP2, PLPP3, PLPPR2, PLS1, PLS3, PLSCR1, PLSCR3, PLSCR4, PLTP, PLXNA1, PLXNA3, PLXNA4, PLXNB1, PLXNB2, PLXNC1, PLXND1, PM20D2, PMEL, PMFBP1, PML, PMM2, PMPCA, PMPCB, PMVK, PNISR, PNKD, PNLIPRP2, PNN, PNP, PNPLA6, PNPO, PNPT1, PODXL, POF1B
- POFUT1, POGLUT1, POGLUT3, POLDIP3, POLG, POLR1C, POLR1E, POLR2A, POLR2B, POLR2G, POLR2H, POLR3C, POLRMT, PON1, PON2, POR, POSTN, POTEA, POTEE, POTEF, POTEI, POTEJ, POTEKP, POTEM, POU4F3, PPA1, PPA2, PPAT, PPBP, PPCS, PPFIA1, PPFIBP1, PPFIBP2, PPIA, PPIAL4A, PPIAL4C, PPIAL4G, PPIB, PPIC, PPID, PPIF, PPIG, PPIH, PPIP5K2, PPL, PPM1B, PPM1F, PPP1CA, PPP1CB, PPP1CC
- PPP1R12A, PPP1R12B, PPP1R13L, PPP1R14A, PPP1R14B, PPP1R16A, PPP1R16B, PPP1R18, PPP1R21, PPP1R26, PPP1R7, PPP1R9B, PPP2CA, PPP2CB, PPP2R1A, PPP2R1B, PPP2R2A, PPP2R2D, PPP2R5A, PPP2R5C, PPP2R5D, PPP2R5E, PPP3CA, PPP3CB, PPP3CC, PPP4R1, PPP4R4, PPP5C, PPP6C, PPP6R1, PPRC1, PPT1, PPT2, PRAF2, PRAG1, PRAM1, PRAMEF2, PRC1, PRCP, PRDM10, PRDM9, PRDX1, PRDX2, PRDX3, PRDX4, PRDX5, PRDX6, PREB, PREP, PREX1
- PRF1, PRG2, PRG4, PRKAA1, PRKAA2, PRKAB1, PRKACA, PRKACB, PRKACG, PRKAG1, PRKAR1A, PRKAR2A, PRKAR2B, PRKCA, PRKCB, PRKCD, PRKCE, PRKCI, PRKCQ, PRKCSH, PRKD2, PRKDC, PRKG1, PRMT1, PRMT3, PRMT5, PRNP, PROCR, PROM1, PROM2, PRORP, PROS1, PROZ, PRPF19, PRPF3, PRPF40A, PRPF8, PRPH, PRPS1, PRPS1L1, PRPS2, PRPSAP1, PRPSAP2, PRR12, PRR14L, PRRC1, PRRC2A, PRRC2B, PRSS1, PRSS12
- PRSS2, PRSS23, PRSS3, PRSS8, PRTFDC1, PRTN3, PRUNE2, PRXL2A, PSAP, PSAT1, PSD2, PSD3, PSEN1, PSMA1, PSMA2, PSMA3, PSMA4, PSMA5, PSMA6, PSMA7, PSMA8, PSMB1, PSMB2, PSMB3, PSMB4, PSMB5, PSMB6, PSMB7, PSMB8, PSMB9, PSMC1, PSMC2, PSMC3, PSMC4, PSMC5, PSMC6, PSMD1, PSMD10, PSMD11, PSMD12, PSMD13, PSMD14, PSMD2, PSMD3, PSMD4, PSMD5, PSMD6, PSMD7, PSMD8, PSMD9
- PSME1, PSME2, PSME3, PSME4, PSMF1, PSMG1, PSMG2, PSMG3, PSPH, PSTPIP2, PTBP1, PTBP3, PTCD2, PTCHD1, PTDSS1, PTEN, PTER, PTGDS, PTGES2, PTGES3, PTGFRN, PTGR1, PTGS1, PTGS2, PTK2, PTK2B, PTK7, PTMA, PTMS, PTN, PTP4A1, PTP4A2, PTPA, PTPN1, PTPN11, PTPN12, PTPN13, PTPN21, PTPN23, PTPN6, PTPN9, PTPRA, PTPRC, PTPRCAP, PTPRD, PTPRE, PTPRF, PTPRG, PTPRJ, PTPRK
- PTPRO, PTPRS, PTPRT, PTRH2, PTTG1IP, PTTG2, PTX3, PUF60, PUM3, PURA, PURB, PUS1, PUS3, PVALB, PVR, PWP2, PXDN, PXK, PXN, PYCARD, PYCR1, PYCR2, PYCR3, PYGB, PYGL, PYGM, PZP, QARS1, QDPR, QNG1, QPCT, QPRT, QRSL1, QSOX1, R3HCC1, RAB10, RAB11A, RAB11B, RAB11FIP1, RAB11FIP2, RAB11FIP5, RAB12, RAB13, RAB14, RAB15, RAB18, RAB19, RAB1A, RAB1B, RAB20
- RAB21, RAB22A, RAB23, RAB24, RAB25, RAB27A, RAB27B, RAB2A, RAB2B, RAB31, RAB32, RAB33A, RAB33B, RAB34, RAB35, RAB39A, RAB39B, RAB3A, RAB3B, RAB3C, RAB3D, RAB3GAP1, RAB3GAP2, RAB3IP, RAB43, RAB4A, RAB4B, RAB5A, RAB5B, RAB5C, RAB6A, RAB6B, RAB6C, RAB6D, RAB7A, RAB7B, RAB8A, RAB8B, RABGAP1, RABGGTA, RABL6, RAC1, RAC2, RAC3, RACGAP1, RACK1, RAD21, RAD23A, RAD23B, RAD50
- RAE1, RAF1, RAI1, RALA, RALB, RALY, RALYL, RAN, RANBP1, RANBP2, RANBP6, RANBP9, RANGAP1, RAP1A, RAP1B, RAP1GAP2, RAP1GDS1, RAP2A, RAP2B, RAP2C, RAPGEF2, RAPGEF5, RAPH1, RARS1, RASA1, RASA2, RASA3, RASAL1, RASAL2, RASAL3, RASGRF2, RASGRP2, RASGRP3, RASIP1, RASL11A, RASSF4, RB1, RB1CC1, RBBP4, RBBP6, RBBP7, RBM10, RBM14, RBM19, RBM20, RBM25, RBM26, RBM28, RBM3, RBM39
- RBM43, RBM44, RBM47, RBMS1, RBMXL2, RBP1, RBP4, RBSN, RCC2, RCN1, RCN2, RCN3, RCOR1, RDH11, RDX, RECK, REEP3, REEP5, REEP6, REG1A, REL, RELA, RELCH, RELL2, RELN, RENBP, REPS1, REPS2, RER1, RERG, RETN, REV3L, REXO1, REXO2, REXO4, RFTN1, RFX6, RFX8, RGCC, RGS10, RGS14, RGS19, RGS21, RHAG, RHCE, RHCG, RHEB, RHOA, RHOB, RHOC
- RHOF, RHOG, RHOQ, RHOT2, RHPN2, RIC8A, RIDA, RIGI, RIMS2, RIMS3, RIN1, RINL, RIPK1, RIPOR1, RIPPLY3, RMC1, RMDN1, RNASE1, RNASE2, RNASEL, RNASET2, RNF123, RNF145, RNF169, RNF17, RNF20, RNF213, RNF40, RNF8, RNGTT, RNH1, RNMT, RNPEP, RNPS1, RO60, ROBO4, ROCK1, ROCK2, ROR1, ROR2, RORA, RP2, RPA1, RPAP1, RPAP2, RPE, RPIA, RPL10, RPL10A, RPL10L
- RPL11, RPL12, RPL13, RPL13A, RPL14, RPL15, RPL17, RPL18, RPL18A, RPL19, RPL21, RPL22, RPL22L1, RPL23, RPL23A, RPL24, RPL26, RPL26L1, RPL27, RPL27A, RPL28, RPL29, RPL3, RPL30, RPL31, RPL32, RPL34, RPL35, RPL35A, RPL36, RPL36A, RPL36AL, RPL37, RPL37A, RPL38, RPL3L, RPL4, RPL5, RPL6, RPL7, RPL7A, RPL8, RPL9P8, RPLP0, RPLP1, RPLP2, RPN1, RPN2, RPP30, RPRD1B
- RPS10, RPS11, RPS12, RPS13, RPS14, RPS15, RPS15A, RPS16, RPS17, RPS18, RPS19, RPS2, RPS20, RPS21, RPS23, RPS24, RPS25, RPS26, RPS27, RPS27A, RPS27L, RPS28, RPS29, RPS3, RPS3A, RPS4X, RPS4Y1, RPS4Y2, RPS5, RPS6, RPS6KA1, RPS6KA2, RPS6KA3, RPS6KA6, RPS7, RPS8, RPS9, RPSA, RPTOR, RRAD, RRAGA, RRAGC, RRAS, RRAS2, RRBP1, RREB1, RRM1, RRM2, RRM2B, RRP12
- RRS1, RSBN1L, RSF1, RSL1D1, RSPRY1, RSRP1, RSU1, RTCA, RTCB, RTKN, RTN1, RTN3, RTN4, RTN4R, RTN4RL1, RTN4RL2, RTRAF, RTTN, RUFY1, RUFY3, RUNX1T1, RUNX2, RUVBL1, RUVBL2, RYBP, RYR1, RYR3, S100A10, S100A11, S100A13, S100A14, S100A16, S100A2, S100A4, S100A6, S100A7, S100A8, S100A9, S100P, S1PR2, S1PR4, SAA1, SAA2, SAA4, SACM1L, SACS, SAFB, SALL2, SAMD9, SAMD9L
- SAMHD1, SAMM50, SAR1A, SAR1B, SARG, SARM1, SARS1, SARS2, SART3, SASH3, SASS6, SATB1, SAXO4, SBDS, SBF1, SBF2, SBNO1, SBSN, SCAF1, SCAF8, SCAMP2, SCAMP3, SCAMP4, SCAPER, SCARB1, SCARB2, SCCPDH, SCFD1, SCGB1A1, SCIMP, SCN11A, SCN3A, SCP2, SCPEP1, SCRIB, SCRN1, SCRN2, SCUBE3, SCX, SCYL1, SCYL2, SDC1, SDC2, SDC4, SDCBP, SDCBP2, SDCCAG8, SDF2, SDF2L1, SDHA
- SDHB, SDK1, SDR9C7, SEC11A, SEC13, SEC14L2, SEC14L4, SEC16A, SEC22B, SEC23A, SEC23B, SEC24A, SEC24B, SEC24C, SEC24D, SEC31A, SEC61A1, SEC61B, SEC61G, SEC62, SEC63, SECISBP2, SECTM1, SEL1L, SELENBP1, SELENOF, SELENOP, SELENOT, SELPLG, SEMA3C, SEMA3F, SEMA4A, SEMA5A, SEMA5B, SEMA7A, SEMG1, SEMG2, SENP2, SEPHS1, SEPSECS, SEPTIN10, SEPTIN11, SEPTIN2, SEPTIN6, SEPTIN7, SEPTIN8, SEPTIN9, SERAC1, SERBP1, SERINC1
- SERPINA1, SERPINA10, SERPINA12, SERPINA3, SERPINA4, SERPINA5, SERPINA6, SERPINA7, SERPINB1, SERPINB10, SERPINB12, SERPINB13, SERPINB2, SERPINB3, SERPINB4, SERPINB5, SERPINB6, SERPINB8, SERPINB9, SERPINC1, SERPIND1, SERPINE1, SERPINE2, SERPINF1, SERPINF2, SERPING1, SERPINH1, SERPINI1, SESTD1, SET, SETD1A, SETD2, SETD3, SETD6, SETX, SF1, SF3A1, SF3A3, SF3B1, SF3B3, SF3B6, SFN, SFPQ, SFSWAP, SFTPA2, SFTPB, SFXN1, SFXN3, SGCD, SGK3
- SGO2, SGPL1, SGSH, SGSM3, SGTA, SH2D1A, SH2D3A, SH3BGRL, SH3BGRL2, SH3BGRL3, SH3BP1, SH3BP4, SH3GL1, SH3GL2, SH3GLB1, SH3PXD2A, SH3PXD2B, SH3RF1, SH3TC1, SH3TC2, SHANK2, SHBG, SHC1, SHCBP1, SHMT1, SHMT2, SHOX2, SHPK, SHPRH, SHROOM2, SHROOM3, SHTN1, SI, SIAE, SIDT2, SIGIRR, SIGLEC10, SIGLEC7, SIGLEC9, SIGMAR1, SIN3B, SIPA1, SIPA1L1, SIPA1L2, SIPA1L3, SIRPA, SIT1, SKAP1, SKAP2, SKI
- SKIC2, SKIC3, SKIC8, SKP1, SLA2, SLAIN2, SLAMF1, SLC11A1, SLC12A1, SLC12A2, SLC12A3, SLC12A4, SLC12A5, SLC12A6, SLC12A7, SLC12A9, SLC14A1, SLC15A2, SLC15A3, SLC16A1, SLC16A3, SLC16A6, SLC17A8, SLC19A1, SLC1A1, SLC1A3, SLC1A4, SLC1A5, SLC20A1, SLC20A2, SLC22A14, SLC22A6, SLC23A2, SLC25A1, SLC25A10, SLC25A11, SLC25A12, SLC25A13, SLC25A24, SLC25A25, SLC25A3, SLC25A31, SLC25A35, SLC25A4, SLC25A40, SLC25A5, SLC25A6, SLC26A2, SLC26A4, SLC26A6
- SLC27A3, SLC27A4, SLC28A3, SLC29A1, SLC2A1, SLC2A14, SLC2A3, SLC2A5, SLC2A6, SLC30A1, SLC30A7, SLC31A1, SLC33A1, SLC34A2, SLC35E1, SLC36A1, SLC37A2, SLC38A1, SLC38A2, SLC38A5, SLC39A10, SLC39A14, SLC39A4, SLC39A7, SLC3A2, SLC40A1, SLC43A2, SLC43A3, SLC44A1, SLC44A2, SLC44A4, SLC45A2, SLC46A3, SLC4A1, SLC4A10, SLC4A1AP, SLC4A2, SLC4A7, SLC5A1, SLC5A10, SLC5A3, SLC5A6, SLC5A8, SLC66A2, SLC6A14, SLC6A3, SLC6A4, SLC6A6, SLC7A1, SLC7A5
- SLC8A1, SLC9A6, SLCO4C1, SLF1, SLFN14, SLFN5, SLIRP, SLK, SLURP1, SMAD1, SMAD2, SMAD3, SMAD5, SMAD9, SMARCA1, SMARCA4, SMARCA5, SMARCAD1, SMC1A, SMC1B, SMC2, SMC3, SMC4, SMC5, SMC6, SMCHD1, SMG1, SMG8, SMIM24, SMO, SMOC2, SMPD1, SMPD4, SMPDL3A, SMPDL3B, SMR3B, SMS, SMTN, SMU1, SMURF2, SMYD3, SNAP23, SNAP29, SNAP91, SNAPC3, SNAPIN, SNCA, SND1, SNF8, SNRNP200
- SNRNP27, SNRNP40, SNRNP70, SNRPA, SNRPA1, SNRPB, SNRPB2, SNRPD1, SNRPD2, SNRPD3, SNRPE, SNRPF, SNRPG, SNRPN, SNTB1, SNTB2, SNU13, SNX1, SNX13, SNX14, SNX17, SNX18, SNX2, SNX27, SNX3, SNX30, SNX33, SNX4, SNX5, SNX6, SNX8, SNX9, SOAT1, SOCS4, SOD1, SOD2, SOD3, SON, SORBS1, SORCS2, SORD, SORL1, SORT1, SOS2, SOX3, SP100, SPAG5, SPAG9, SPART, SPAST
- SPATS2, SPC24, SPCS1, SPCS2, SPCS3, SPEG, SPEN, SPG11, SPINK1, SPINT1, SPN, SPNS1, SPOCK3, SPON1, SPON2, SPP1, SPP2, SPPL2A, SPPL2C, SPR, SPRR1A, SPRR1B, SPRYD7, SPTA1, SPTAN1, SPTB, SPTBN1, SPTBN2, SPTBN4, SPTBN5, SPTLC1, SPTLC2, SPTLC3, SQOR, SQSTM1, SRBD1, SRC, SREBF1, SREK1IP1, SRFBP1, SRGAP1, SRGAP2, SRGN, SRI, SRM, SRP14, SRP19, SRP54, SRP68, SRP72
- SRP9, SRPRA, SRPRB, SRPX, SRR, SRRM1, SRRM2, SRRT, SRSF1, SRSF11, SRSF2, SRSF3, SRSF4, SRSF6, SRSF7, SRSF8, SSB, SSBP1, SSH1, SSH3, SSPOP, SSR1, SSR2, SSR3, SSR4, SSRP1, ST13, ST14, ST18, ST3GAL6, ST8SIA1, STAB1, STAG1, STAG2, STAM, STAM2, STAMBP, STARD10, STARD5, STARD8, STARD9, STAT1, STAT2, STAT3, STAT5A, STAT5B, STAT6, STATH, STAU1, STAU2
- STEAP3, STEAP4, STIM1, STIP1, STK10, STK24, STK25, STK26, STK3, STK32C, STK38, STK38L, STK39, STK4, STMN1, STOM, STOML2, STON2, STPG4, STRA6, STRAP, STRBP, STRIP1, STRN, STRN3, STT3A, STT3B, STUB1, STX11, STX12, STX18, STX2, STX3, STX4, STX7, STX8, STXBP1, STXBP2, STXBP3, STXBP5, STYXL2, SUB1, SUCLA2, SUCLG1, SUCLG2, SUGP2, SUGT1, SULF1, SULF2, SULT1A1
- SULT1A3, SULT1A4, SULT1C3, SULT2B1, SUMF2, SUMO1, SUMO2, SUMO3, SUN2, SUPT16H, SURF4, SUSD2, SUSD5, SVIL, SVIP, SWAP70, SWT1, SYAP1, SYCP1, SYCP2, SYK, SYMPK, SYNC, SYNCRIP, SYNE1, SYNE3, SYNGR2, SYNJ1, SYNJ2BP, SYNM, SYPL1, SYT1, SYT7, SYTL1, SYTL2, SYVN1, TACC2, TACO1, TACSTD2, TAF15, TAF1L, TAF3, TAGLN, TAGLN2, TALDO1, TAMALIN, TANC1, TANC2, TANGO2, TANGO6
- TAOK1, TAOK2, TAOK3, TAP1, TAP2, TAPBP, TAPT1, TARBP1, TARDBP, TARS1, TARS2, TARS3, TASOR, TAX1BP1, TAX1BP3, TBC1D1, TBC1D10A, TBC1D10B, TBC1D10C, TBC1D15, TBC1D17, TBC1D2, TBC1D24, TBC1D2B, TBC1D31, TBC1D4, TBC1D5, TBC1D8, TBC1D9, TBC1D9B, TBCA, TBCB, TBCD, TBCE, TBCK, TBK1, TBL2, TBRG4, TBX3, TBXAS1, TCERG1, TCF20, TCHH, TCHP, TCIRG1, TCOF1, TCP1, TCP11L1, TDRD1, TDRD3
- TDRD7, TEC, TECPR1, TECR, TEKT5, TELO2, TENM2, TENM3, TENM4, TEP1, TES, TESC, TET1, TEX15, TEX9, TF, TFCP2, TFG, TFRC, TGFB1, TGFB1I1, TGFBI, TGFBR3, TGFBRAP1, TGM1, TGM2, TGM3, TGM4, TGM5, TGM6, TGOLN2, THADA, THAP1, THAP9, THBD, THBS1, THBS2, THBS4, THEM6, THEMIS2, THOC2, THOP1, THRAP3, THSD4, THSD7A, THY1, TIAL1, TIAM1, TIAM2, TICRR
- TIFA, TIGAR, TIGD2, TIGD7, TIMM44, TIMM50, TIMM9, TIMP1, TIMP2, TIMP3, TINAGL1, TIPRL, TJP1, TJP2, TJP3, TKFC, TKT, TLE5, TLK2, TLN1, TLN2, TLNRD1, TLR2, TLR6, TLR7, TLR8, TM4SF1, TM9SF2, TM9SF3, TM9SF4, TMA7, TMBIM1, TMC2, TMC4, TMC5, TMC6, TMC7, TMCO1, TMED10, TMED2, TMED4, TMED5, TMED7, TMED8, TMED9, TMEM109, TMEM119, TMEM131, TMEM131L, TMEM132A
- TMEM132C, TMEM14C, TMEM156, TMEM184A, TMEM200A, TMEM205, TMEM263, TMEM30A, TMEM30B, TMEM33, TMEM43, TMEM54, TMEM62, TMEM63A, TMOD1, TMOD3, TMPO, TMPPE, TMPRSS2, TMPRSS4, TMSB10, TMSB4X, TMT1A, TMTC3, TMX1, TMX2, TMX3, TNC, TNFAIP2, TNFAIP3, TNFAIP8, TNFAIP8L2, TNFRSF10A, TNFRSF10B, TNFRSF11A, TNFRSF1B, TNFRSF8, TNFSF10, TNFSF11, TNIK, TNIP1, TNIP2, TNK1, TNKS, TNKS1BP1, TNPO1, TNPO2, TNPO3, TNS1, TNS3
- TNXB, TOGARAM2, TOLLIP, TOM1, TOM1L1, TOM1L2, TOMM22, TOMM34, TOMM40, TOMM5, TOMM6, TOMM7, TOMM70, TOP1, TOP2A, TOP2B, TOP3A, TOR1A, TOR1AIP1, TOR1AIP2, TOR3A, TOR4A, TP53, TP53BP1, TP53BP2, TP53I3, TPBG, TPCN1, TPD52, TPD52L2, TPI1, TPM1, TPM2, TPM3, TPM4, TPMT, TPP1, TPP2, TPPP3, TPR, TPRN, TPT1, TRA2B, TRAF1, TRAF2, TRAF4, TRAF5, TRAM1, TRANK1, TRAP1
- TRAPPC10, TRAPPC11, TRAPPC12, TRAPPC6B, TRAPPC8, TRAPPC9, TRDN, TREML1, TREX2, TRHDE, TRIM15, TRIM16, TRIM21, TRIM24, TRIM25, TRIM28, TRIM29, TRIM37, TRIM56, TRIM58, TRIM68, TRIM69, TRIM72, TRIO, TRIOBP, TRIP10, TRIP11, TRIP12, TRIP6, TRMT10C, TRMT112, TRMT13, TRMT5, TRMT6, TRNT1, TRPC1, TRPM1, TRPM4, TRPM5, TRPM7, TRPV2, TRRAP, TSBP1, TSC2, TSFM, TSG101, TSGA10, TSHZ3, TSN, TSNAX
- TSPAN1, TSPAN14, TSPAN15, TSPAN3, TSPAN4, TSPAN6, TSPAN8, TSPAN9, TSPO, TSPY1, TSPY10, TSPY3, TST, TTBK2, TTC1, TTC13, TTC17, TTC21A, TTC21B, TTC28, TTC31, TTC38, TTC7A, TTC7B, TTK, TTLL12, TTLL3, TTN, TTR, TTYH2, TTYH3, TUBA1A, TUBA1B, TUBA1C, TUBA3C, TUBA3D, TUBA3E, TUBA4A, TUBA8, TUBAL3, TUBB, TUBB1, TUBB2A, TUBB2B, TUBB3, TUBB4A, TUBB4B, TUBB6, TUBB8, TUBG1
- TUBGCP2, TUBGCP3, TUFM, TUT4, TUT7, TWF1, TWF2, TXLNA, TXN, TXNDC11, TXNDC12, TXNDC17, TXNDC5, TXNIP, TXNL1, TXNRD1, TXNRD2, TYK2, TYMP, TYMS, TYROBP, TYRP1, TYW1B, U2AF1, U2AF1L4, U2AF2, UACA, UAP1, UAP1L1, UBA1, UBA2, UBA3, UBA52, UBA6, UBA7, UBAC1, UBAP1, UBAP2L, UBASH3A, UBASH3B, UBB, UBC, UBE2C, UBE2D2, UBE2D3, UBE2I, UBE2K, UBE2L3, UBE2M, UBE2N
- UBE2NL, UBE2O, UBE2Q2, UBE2V1, UBE2V2, UBE3A, UBE3B, UBE3C, UBE4A, UBE4B, UBL3, UBQLN1, UBQLN2, UBR1, UBR2, UBR3, UBR4, UBTD1, UBTD2, UBXN1, UBXN10, UBXN4, UBXN6, UCHL1, UCHL3, UEVLD, UFC1, UFL1, UFM1, UGDH, UGGT1, UGP2, UMOD, UMPS, UNC13A, UNC13B, UNC13D, UNC45A, UNC45B, UNC5C, UNC79, UNC80, UNC93B1, UNKL, UPF1, UPF2, UPF3A, UPK1B, UPK2, UPK3A
- UPK3B, UPP1, UQCR11, UQCRB, UQCRC1, UQCRC2, UQCRFS1, UQCRH, UQCRQ, URGCP, UROD, USE1, USH2A, USO1, USP10, USP13, USP14, USP15, USP16, USP19, USP20, USP24, USP28, USP31, USP34, USP39, USP4, USP47, USP5, USP54, USP6, USP7, USP8, USP9X, USP9Y, UTP20, UTP4, UTRN, UVRAG, UXT, VAC14, VAMP2, VAMP3, VAMP5, VAMP7, VAMP8, VAPA, VAPB, VARS1, VASN
- VASP, VAT1, VAV1, VAV2, VAV3, VBP1, VCAM1, VCAN, VCL, VCP, VCPIP1, VDAC1, VDAC2, VDAC3, VEGFA, VGF, VIL1, VILL, VIM, VKORC1L1, VMO1, VNN1, VPS11, VPS13A, VPS13C, VPS13D, VPS16, VPS18, VPS25, VPS26A, VPS26B, VPS26C, VPS28, VPS29, VPS33A, VPS33B, VPS35, VPS35L, VPS36, VPS37B, VPS37C, VPS37D, VPS39, VPS41, VPS45, VPS4A, VPS4B, VPS51, VPS53, VPS8
- VSIG4, VSIR, VSNL1, VTA1, VTI1B, VTN, VWA1, VWA5A, VWA8, VWF, WAPL, WARS1, WAS, WASF1, WASF2, WASF3, WASHC2A, WASHC2C, WASHC4, WASHC5, WASL, WBP11, WBP2, WDFY1, WDFY3, WDFY4, WDR1, WDR11, WDR12, WDR19, WDR35, WDR37, WDR4, WDR43, WDR48, WDR6, WDR7, WDR77, WDR82, WDR87, WDSUB1, WFDC2, WFS1, WHAMM, WIPF1, WIZ, WNK1, WNK2, WNK3, WNT10B
- WNT11, WRN, WWC1, WWC2, WWP1, WWP2, XDH, XIRP2, XPC, XPNPEP1, XPNPEP2, XPNPEP3, XPO1, XPO4, XPO5, XPO6, XPO7, XPOT, XRCC1, XRCC5, XRCC6, XRN1, XRN2, XYLT1, YARS1, YARS2, YBX1, YBX3, YES1, YKT6, YLPM1, YME1L1, YOD1, YTHDC2, YTHDF2, YTHDF3, YWHAB, YWHAE, YWHAG, YWHAH, YWHAQ, YWHAZ, ZAP70, ZAR1, ZBED1, ZBED4, ZBTB17, ZBTB26, ZBTB41, ZC3H11A
- ZC3H12B, ZC3H13, ZC3H15, ZC3H18, ZC3H3, ZC3H7B, ZC3HAV1, ZCCHC2, ZCCHC24, ZCCHC4, ZDBF2, ZDHHC18, ZDHHC3, ZDHHC5, ZFAND4, ZFAT, ZFC3H1, ZFHX2, ZFHX3, ZFHX4, ZFP57, ZFP62, ZFYVE1, ZFYVE16, ZFYVE26, ZG16B, ZGPAT, ZIM2, ZMPSTE24, ZMYM2, ZMYM3, ZMYM4, ZNF101, ZNF114, ZNF121, ZNF133, ZNF143, ZNF182, ZNF185, ZNF197, ZNF2, ZNF205, ZNF207, ZNF217, ZNF221, ZNF230, ZNF267, ZNF273, ZNF274, ZNF292
- ZNF30, ZNF300, ZNF318, ZNF319, ZNF326, ZNF329, ZNF330, ZNF333, ZNF334, ZNF385B, ZNF385D, ZNF407, ZNF415, ZNF419, ZNF423, ZNF426, ZNF441, ZNF445, ZNF468, ZNF473, ZNF484, ZNF485, ZNF512, ZNF512B, ZNF518A, ZNF518B, ZNF519, ZNF521, ZNF528, ZNF529, ZNF530, ZNF536, ZNF541, ZNF559, ZNF578, ZNF592, ZNF605, ZNF608, ZNF616, ZNF618, ZNF619, ZNF624, ZNF638, ZNF649, ZNF652, ZNF654, ZNF671, ZNF684, ZNF699, ZNF705G
- ZNF709, ZNF71, ZNF714, ZNF718, ZNF747, ZNF749, ZNF750, ZNF763, ZNF778, ZNF804A, ZNF805, ZNF813, ZNF816, ZNF821, ZNF875, ZNF878, ZNF93, ZNFX1, ZNRD2, ZNRF2, ZPR1, ZRANB2, ZSCAN22, ZSCAN5A, ZUP1, ZW10, ZYX, ZZEF1